# DNDI-6510
Type: synthetic organic

Targets:
CoV 3C-like (main) protease (inhibitor, inhibition; pEC50 7.1; sars-cov-2)
CoV 3C-like (main) protease (inhibitor, inhibition; pIC50 6.5; sars-cov)
CoV 3C-like (main) protease (inhibitor, inhibition; pIC50 6.8; sars-cov-2)